A model of the relationship of Alzheimer’s disease-specific metabolites indicated in this study
Comparative analysis of cerebrospinal fluid metabolites in Alzheimer’s disease and idiopathic normal pressure hydrocephalus in a Japanese cohort. Yuki Nagata, et al. Biomark Res. 2018;6:5. PMC5778653, F6

A model of the relationship of Alzheimer’s disease-specific metabolites indicated in this study. Serine, glycerate, Neu5Ac, and 2-HB are depicted with the AD-related metabolites, phenomenon, structures and metabolic pathways. Metabolites detected in this study are indicated in green oval with bold letters. Other related metabolites are indicated in light green oval. Enzymes are indicated in light blue oval. The phenomena, structure and pathways known to participate with AD pathogenesis are indicated in square. Valid allows indicate the interactions previously reported. Dotted allows indicate predicted interactions. Red bold line indicates the brain and CSF boundary. 2-KB: 2-ketobutyrate; 2-HB: 2-hydroxybutyrate; AD: Alzheimer’s disease; LDH: lactate dehydrogenase; NADPH: nicotinamide adenine dinucleotide phosphate; Neu5Ac: N-acetylneuraminate; PC: phosphatidylcholine; PE: phosphatidylethanolamine; PPP: pentose phosphate pathway; PSS: phosphatidylserine synthase
